Relations of Homo sapiens ZER1 in Comparative Toxicogenomics Database, through Pathway Commons

ZER1 is affected by Aflatoxin B2 alpha [PMID 30157460]; Selenium [PMID 19244175]; Vitamin E [PMID 19244175]; aflatoxin B1 [PMID 30157460]; benzo[a]pyrene [PMID 30157460, 32717239]; benzo[e]pyrene [PMID 30157460]; bisphenol A [PMID 29275510]; ivermectin [PMID 32959892]; methapyrilene [PMID 30157460]; methyl methanesulfonate [PMID 23649840]; sunitinib [PMID 31533062]; trichostatin A [PMID 28542535]; urethane [PMID 28818685]; valproic acid [PMID 29154799].